EC 7.6.2.5: ABC-type heme transporter

Reaction catalysed:
- heme b(in) + ATP + H2O = heme b(out) + ADP + phosphate + H(+)
Other names: heme-transporting ATPase
Comments:
- An ATP-binding cassette (ABC) type transporter, characterized by the presence of two similar ATP-binding domains/proteins and two integral membrane domains/proteins.
- Does not undergo phosphorylation during the transport process.
- The enzyme has been described from Gram-negative bacteria and green plants.
- Formerly EC 3.6.3.41.
Class: Translocases (EC 7.-.-.-) > Catalysing the translocation of other compounds (EC 7.6.-.-) > Linked to the hydrolysis of a nucleoside triphosphate (EC 7.6.2.-)
Rhea reactions: heme b(in) + ATP + H2O = heme b(out) + ADP + phosphate + H(+) (RHEA:19261)

Swiss-Prot proteins (132 in 128 organisms):
- Agrobacterium fabrum (strain C58 / ATCC 33970) (Agrobacterium tumefaciens (strain C58)): ccmA (Q8UC12)
- Albidiferax ferrireducens (strain ATCC BAA-621 / DSM 15236 / T118) (Rhodoferax ferrireducens): ccmA (Q21QL9)
- Alcanivorax borkumensis (strain ATCC 700651 / DSM 11573 / NCIMB 13689 / SK2): ccmA (Q0VR80)
- Aliivibrio fischeri (strain ATCC 700601 / ES114) (Vibrio fischeri): ccmA (Q5E3S7)
- Alkalilimnicola ehrlichii (strain ATCC BAA-1101 / DSM 17681 / MLHE-1): ccmA (Q0A808)
- Anaplasma marginale (strain St. Maries): ccmA (Q5PBP5)
- Arabidopsis thaliana (Mouse-ear cress): ABCI1 (Q9C8T1)
- Aromatoleum aromaticum (strain DSM 19018 / LMG 30748 / EbN1) (Azoarcus sp. (strain EbN1)): ccmA (Q5P3L0)
- Bartonella henselae (strain ATCC 49882 / DSM 28221 / CCUG 30454 / Houston 1) (Rochalimaea henselae): ccmA (Q6G529)
- Bartonella quintana (strain Toulouse) (Rochalimaea quintana): ccmA (Q6G0V9)
- Bordetella bronchiseptica (strain ATCC BAA-588 / NCTC 13252 / RB50) (Alcaligenes bronchisepticus): ccmA (Q7WIP8)
- Bordetella parapertussis (strain 12822 / ATCC BAA-587 / NCTC 13253): ccmA (Q7W736)
- Bradyrhizobium diazoefficiens (strain JCM 10833 / BCRC 13528 / IAM 13628 / NBRC 14792 / USDA 110): ccmA (P30963)
- Brucella abortus (strain 2308): ccmA (Q2YNU0)
- Brucella abortus biovar 1 (strain 9-941): ccmA (Q57FS7)
- Brucella melitensis biotype 1 (strain ATCC 23456 / CCUG 17765 / NCTC 10094 / 16M): ccmA (Q8YEM5)
- Brucella suis biovar 1 (strain 1330): ccmA (Q8G358)
- Caulobacter vibrioides (strain ATCC 19089 / CIP 103742 / CB 15) (Caulobacter crescentus): ccmA (Q9A298)
- Cereibacter sphaeroides (strain ATCC 17023 / DSM 158 / JCM 6121 / CCUG 31486 / LMG 2827 / NBRC 12203 / NCIMB 8253 / ATH 2.4.1.) (Rhodobacter sphaeroides): ccmA (O33570)
- Chelativorans sp. (strain BNC1): ccmA (Q11CZ6)
- Colwellia psychrerythraea (strain 34H / ATCC BAA-681) (Vibrio psychroerythus): ccmA (Q487I2)
- Cupriavidus metallidurans (strain ATCC 43123 / DSM 2839 / NBRC 102507 / CH34) (Ralstonia metallidurans): ccmA1 (Q1LKR4), ccmA2 (Q1LFZ8)
- Cupriavidus necator (strain ATCC 17699 / DSM 428 / KCTC 22496 / NCIMB 10442 / H16 / Stanier 337) (Ralstonia eutropha): ccmA (Q7WXC1)
- Cupriavidus pinatubonensis (strain JMP 134 / LMG 1197) (Cupriavidus necator (strain JMP 134)): ccmA (Q46RX0)
- Dechloromonas aromatica (strain RCB): ccmA (Q478L3)
- Escherichia coli (strain K12): ccmA (P33931)
- Escherichia coli (strain UTI89 / UPEC): ccmA (Q1R9L8)
- Escherichia coli O157:H7: ccmA (Q8XE58)
- Escherichia coli O6:H1 (strain CFT073 / ATCC 700928 / UPEC): ccmA (Q8FFR2)
- Escherichia coli O6:K15:H31 (strain 536 / UPEC): ccmA (Q0TFP1)
- Gluconobacter oxydans (strain 621H) (Gluconobacter suboxydans): ccmA (Q5FQN4)
- Granulibacter bethesdensis (strain ATCC BAA-1260 / CGDNIH1): ccmA (Q0BV49)
- Haemophilus ducreyi (strain 35000HP / ATCC 700724): ccmA (Q7VN12)
- Haemophilus influenzae (strain 86-028NP): ccmA (Q4QLJ9)
- Haemophilus influenzae (strain ATCC 51907 / DSM 11121 / KW20 / Rd): ccmA (P45032)
- Hahella chejuensis (strain KCTC 2396): ccmA (Q2SE49)
- Histophilus somni (strain 129Pt) (Haemophilus somnus): ccmA (Q0I2G0)
- Homo sapiens (Human): ABCB6 (Q9NP58)
- Hyphomonas neptunium (strain ATCC 15444): ccmA (Q0BWF7)
- Idiomarina loihiensis (strain ATCC BAA-735 / DSM 15497 / L2-TR): ccmA (Q5QZP7)
- Jannaschia sp. (strain CCS1): ccmA (Q28NZ8)
- Legionella pneumophila: ccmA (Q8RPP4)
- Legionella pneumophila (strain Lens): ccmA (Q5WY52)
- Legionella pneumophila (strain Paris): ccmA (Q5X6P7)
- Legionella pneumophila subsp. pneumophila (strain Philadelphia 1 / ATCC 33152 / DSM 7513): ccmA (Q5ZX76)
- Mannheimia succiniciproducens (strain KCTC 0769BP / MBEL55E): ccmA (Q65V02)
- Maricaulis maris (strain MCS10) (Caulobacter maris): ccmA (Q0AKQ2)
- Mesocricetus auratus (Golden hamster): ABCB6 (A0A125QXJ1)
- Mesorhizobium japonicum (strain LMG 29417 / CECT 9101 / MAFF 303099) (Mesorhizobium loti (strain MAFF 303099)): ccmA (Q98EA4)
- Methylococcus capsulatus (strain ATCC 33009 / NCIMB 11132 / Bath): ccmA (Q60AB3)
- Mus musculus (Mouse): Abcb6 (Q9DC29)
- Nitrobacter hamburgensis (strain DSM 10229 / NCIMB 13809 / X14): ccmA (Q1QR47)
- Nitrobacter winogradskyi (strain ATCC 25391 / DSM 10237 / CIP 104748 / NCIMB 11846 / Nb-255): ccmA (Q3SVV2)
- Nitrosococcus oceani (strain ATCC 19707 / BCRC 17464 / JCM 30415 / NCIMB 11848 / C-107): ccmA (Q3JCI7)
- Nitrosomonas europaea (strain ATCC 19718 / CIP 103999 / KCTC 2705 / NBRC 14298): ccmA (Q82WC8)
- Nitrosospira multiformis (strain ATCC 25196 / NCIMB 11849 / C 71): ccmA (Q2Y9Q1)
- Novosphingobium aromaticivorans (strain ATCC 700278 / DSM 12444 / CCUG 56034 / CIP 105152 / NBRC 16084 / F199): ccmA (Q2G9A9)
- Paraburkholderia xenovorans (strain LB400): ccmA (Q13I12)
- Paracoccus denitrificans (strain Pd 1222): ccmA (P52218)
- Paramagnetospirillum magneticum (strain ATCC 700264 / AMB-1) (Magnetospirillum magneticum): ccmA (Q2VZJ1)
- Pasteurella multocida (strain Pm70): ccmA (Q9CPN2)
- Pectobacterium atrosepticum (strain SCRI 1043 / ATCC BAA-672) (Erwinia carotovora subsp. atroseptica): ccmA (Q6D606)
- Photobacterium profundum (strain SS9): ccmA (Q6LTL7)
- Pseudomonas aeruginosa: ccmA (Q8GQ92)
- Pseudomonas aeruginosa (strain ATCC 15692 / DSM 22644 / CIP 104116 / JCM 14847 / LMG 12228 / 1C / PRS 101 / PAO1): ccmA (Q9I3N7)
- Pseudomonas fluorescens (strain ATCC BAA-477 / NRRL B-23932 / Pf-5): ccmA (Q4KG27)
- Pseudomonas fluorescens (strain Pf0-1): ccmA (Q3KFY6)
- Pseudomonas putida (strain ATCC 47054 / DSM 6125 / CFBP 8728 / NCIMB 11950 / KT2440): ccmA (Q88EX5)
- Pseudomonas putida (strain GB-1): ccmA (P95487)
- Pseudomonas savastanoi pv. phaseolicola (strain 1448A / Race 6) (Pseudomonas syringae pv. phaseolicola (strain 1448A / Race 6)): ccmA (Q48GL0)
- Pseudomonas syringae pv. syringae (strain B728a): ccmA (Q4ZQZ7)
- Pseudomonas syringae pv. tomato (strain ATCC BAA-871 / DC3000): ccmA (Q87Z03)
- Rattus norvegicus (Rat): Abcb6 (O70595)
- Reclinomonas americana: CCMA (O21280)
- Rhizobium etli: ccmA (Q52733)
- Rhizobium etli (strain ATCC 51251 / DSM 11541 / JCM 21823 / NBRC 15573 / CFN 42): ccmA (Q2K396)
- Rhizobium johnstonii (strain DSM 114642 / LMG 32736 / 3841) (Rhizobium leguminosarum bv. viciae): ccmA (Q1MAL7)
- Rhizobium meliloti (strain 1021) (Ensifer meliloti) (Sinorhizobium meliloti): ccmA (Q92L55)
- Rhodobacter capsulatus (strain ATCC BAA-309 / NBRC 16581 / SB1003): ccmA (P29959)
- Rhodopseudomonas palustris (strain ATCC BAA-98 / CGA009): ccmA (Q6NDA6)
- Rhodopseudomonas palustris (strain BisB18): ccmA (Q21CV6)
- Rhodopseudomonas palustris (strain BisB5): ccmA (Q13DS7)
- Rhodopseudomonas palustris (strain HaA2): ccmA (Q2J3F7)
- Rhodospirillum rubrum (strain ATCC 11170 / ATH 1.1.1 / DSM 467 / LMG 4362 / NCIMB 8255 / S1): ccmA (Q2RYF0)
- Rickettsia bellii (strain RML369-C): ccmA (Q1RKE4)
- Rickettsia conorii (strain ATCC VR-613 / Malish 7): ccmA (Q92G95)
- Rickettsia felis (strain ATCC VR-1525 / URRWXCal2) (Rickettsia azadi): ccmA (Q4UK25)
- Rickettsia prowazekii (strain Madrid E): ccmA (Q9ZCF9)
- Rickettsia typhi (strain ATCC VR-144 / Wilmington): ccmA (Q68VV5)
- Roseobacter denitrificans (strain ATCC 33942 / OCh 114) (Erythrobacter sp. (strain OCh 114)) (Roseobacter denitrificans): ccmA (Q166I9)
- Ruegeria pomeroyi (strain ATCC 700808 / DSM 15171 / DSS-3) (Silicibacter pomeroyi): ccmA (Q5LR15)
- Ruegeria sp. (strain TM1040) (Silicibacter sp.): ccmA (Q1GHY4)
- Saccharophagus degradans (strain 2-40 / ATCC 43961 / DSM 17024): ccmA (Q21JK3)
- Salmonella choleraesuis (strain SC-B67): ccmA1 (Q57M97), ccmAE (Q57I19)
- Salmonella paratyphi A (strain ATCC 9150 / SARB42): ccmA1 (Q5PI55), ccmA2 (Q5PKT6)
- Salmonella typhi: ccmA1 (P61377)
- Salmonella typhimurium (strain LT2 / SGSC1412 / ATCC 700720): ccmA1 (Q8ZKZ9), ccmA2 (P61378)
- Shewanella denitrificans (strain OS217 / ATCC BAA-1090 / DSM 15013): ccmA (Q12I82)
- Shewanella frigidimarina (strain NCIMB 400): ccmA (Q089M3)
- Shewanella oneidensis (strain ATCC 700550 / JCM 31522 / CIP 106686 / LMG 19005 / NCIMB 14063 / MR-1): ccmA (Q8EK40)
- Shewanella sp. (strain MR-4): ccmA (Q0HNQ5)
- Shewanella sp. (strain MR-7): ccmA (Q0I074)
- Shigella boydii serotype 4 (strain Sb227): ccmA (Q31Z24)
- Shigella dysenteriae serotype 1 (strain Sd197): ccmA (Q32I01)
- Shigella flexneri: ccmA (Q83KD5)
- Shigella sonnei (strain Ss046): ccmA (Q3Z006)
- Sodalis glossinidius (strain morsitans): ccmA (Q2NSG3)
- Sphingopyxis alaskensis (strain DSM 13593 / LMG 18877 / RB2256) (Sphingomonas alaskensis): ccmA (Q1GS38)
- Tatumella citrea (Pantoea citrea): ccmA (Q9Z651)
- Vibrio cholerae serotype O1 (strain ATCC 39315 / El Tor Inaba N16961): ccmA (Q9KQE3)
- Vibrio parahaemolyticus serotype O3:K6 (strain RIMD 2210633): ccmA (Q87MK8)
- Vibrio vulnificus (strain CMCP6): ccmA (Q8DB62)
- Vibrio vulnificus (strain YJ016): ccmA (Q7MIR0)
- Wolbachia pipientis wMel: ccmA (Q73HX8)
- Xanthomonas campestris pv. campestris (strain 8004): ccmA (Q4UVG2)
- Xanthomonas campestris pv. campestris (strain ATCC 33913 / DSM 3586 / NCPPB 528 / LMG 568 / P 25): ccmA (Q8P8M1)
- Xanthomonas citri pv. citri (strain 306): ccmA (Q8PK53)
- Xanthomonas euvesicatoria pv. vesicatoria (strain 85-10) (Xanthomonas campestris pv. vesicatoria): ccmA (Q3BSL0)
- Xanthomonas oryzae pv. oryzae (strain KACC10331 / KXO85): ccmA (Q5H0W2)
- Xanthomonas oryzae pv. oryzae (strain MAFF 311018): ccmA (Q2P3U8)
- Xenopus tropicalis (Western clawed frog) (Silurana tropicalis): abcb6 (Q08D64)
- Xylella fastidiosa (strain 9a5c): ccmA (Q9PAP0)
- Xylella fastidiosa (strain Temecula1 / ATCC 700964): ccmA (Q87BH8)
- Yersinia pestis: ccmA (Q8ZD58)
- Yersinia pestis bv. Antiqua (strain Antiqua): ccmA (Q1C647)
- Yersinia pestis bv. Antiqua (strain Nepal516): ccmA (Q1CHI9)
- Yersinia pseudotuberculosis serotype I (strain IP32953): ccmA (Q668T8)
- Zymomonas mobilis subsp. mobilis (strain ATCC 31821 / ZM4 / CP4): ccmA (Q5NQX0)
